1-hydroxyanthraquinone
Homo sapiens, Comparative Toxicogenomics Database, MeSH C061208

1-hydroxyanthraquinone results in decreased activity of protein:
- CYP1A2 (PMID 33438235)
